SUC transport in Acinetobacter baumannii ATCC 19606 = CIP 70.34 = JCM 6841
Subsystem of Curated model of A. baumannii ATCC 19606 (BioModels MODEL2406250008), a genome-scale metabolic model of Acinetobacter baumannii ATCC 19606 = CIP 70.34 = JCM 6841. It holds 1 reaction.

reaction | equation | compartment | EC | gene rule | PMID
R770: Sucrose ABC transporter | External Sucrose [extracellular] + ATP [cytoplasm] → Sucrose [cytoplasm] + ADP [cytoplasm] + Orthophosphate [cytoplasm] | several | - | - | -